# 28S mitochondrial small ribosomal subunit
Organism: Homo sapiens
Complex Portal accession: CPX-5225
Also called: mitoribosome; mt-SSU

Component of the ribosome, the site of protein biosynthesis resulting from translation of messenger RNA (mRNA). Responsible for the catalytic activity of the ribosome, the peptidyltransferase activity required to catalyze peptide bond formation. The mitochondrial ribosome (mitoribosome) is responsible for the synthesis of mitochondrial genome-encoded proteins, including at least some of the essential transmembrane subunits of the mitochondrial respiratory chain. All proteins synthesized by human mitoribosomes are hydrophobic, integral membrane proteins and some require prosthetic groups for folding and functioning. The mitoribosomes are tethered to the mitochondrial inner membrane and translation products are cotranslationally integrated into the membrane. The inner membrane protein MRPL45 aligns the mitochondrial peptide exit tunnel with the membrane insertion machinery and supports the transfer of the mitochondrial nascent peptides towards the membrane. The mt-SSU binds mRNA, is involved in accurate initiation and decoding, and undergoes large-scale conformational changes during the elongation cycle. Mutations in mitochondrial ribosome subunits have been found associated to cardiomyopathies, developmental abnormalities, cancer and hearing loss (ototoxicity).

Properties: The mitoribosome has a sedimentation coefficient of 55S and consists of a large 39S (LSU) (CPX-5226) and small 28S subunit (SSU). These subunits contain a 16S rRNA and 12S rRNA respectively, and no 5S rRNA. They differ from cytoplasmic and bacterial ribosomes in having a high protein to RNA ratio: 80 proteins, of which 36 are specific to mitochondria. Unlike their cytoplasmic counterparts, human mitoribosomes are permanently tethered to the mitochondrial inner membrane through the LSU.

Gene Ontology: mitochondrial inner membrane (GO:0005743); mitochondrial small ribosomal subunit (GO:0005763); tRNA binding (GO:0000049); mitochondrial translation (GO:0032543); translation regulator activity (GO:0045182); GTP binding (GO:0005525)

Components:
1. MRPS12 (Small ribosomal subunit protein uS12m, UniProt O15235)
2. MRPS14 (Small ribosomal subunit protein uS14m, UniProt O60783)
3. DAP3 (Small ribosomal subunit protein mS29, UniProt P51398)
4. MRPS22 (Small ribosomal subunit protein mS22, UniProt P82650)
5. MRPS25 (Small ribosomal subunit protein mS25, UniProt P82663)
6. MRPS10 (Small ribosomal subunit protein uS10m, UniProt P82664)
7. MRPS35 (Small ribosomal subunit protein mS35, UniProt P82673)
8. MRPS5 (Small ribosomal subunit protein uS5m, UniProt P82675)
9. MRPS11 (Small ribosomal subunit protein uS11m, UniProt P82912)
10. MRPS15 (Small ribosomal subunit protein uS15m, UniProt P82914)
11. MRPS21 (Small ribosomal subunit protein bS21m, UniProt P82921)
12. MRPS34 (Small ribosomal subunit protein mS34, UniProt P82930)
13. MRPS6 (Small ribosomal subunit protein bS6m, UniProt P82932)
14. MRPS9 (Small ribosomal subunit protein uS9m, UniProt P82933)
15. MRPS27 (Small ribosomal subunit protein mS27, UniProt Q92552)
16. MRPS31 (Small ribosomal subunit protein mS31, UniProt Q92665)
17. CHCHD1 (Small ribosomal subunit protein mS37, UniProt Q96BP2)
18. MRPS24 (Small ribosomal subunit protein uS3m, UniProt Q96EL2)
19. PTCD3 (Small ribosomal subunit protein mS39, UniProt Q96EY7)
20. MRPS26 (Small ribosomal subunit protein mS26, UniProt Q9BYN8)
21. AURKAIP1 (Small ribosomal subunit protein bS22, mitochondrial, UniProt Q9NWT8)
22. MRPS33 (Small ribosomal subunit protein mS33, UniProt Q9Y291)
23. MRPS28 (Small ribosomal subunit protein bS1m, UniProt Q9Y2Q9)
24. MRPS17 (Small ribosomal subunit protein uS17m, UniProt Q9Y2R5)
25. MRPS7 (Small ribosomal subunit protein uS7m, UniProt Q9Y2R9)
26. MRPS2 (Small ribosomal subunit protein uS2m, UniProt Q9Y399)
27. MRPS16 (Small ribosomal subunit protein bS16m, UniProt Q9Y3D3)
28. MRPS18C (Small ribosomal subunit protein bS18m, UniProt Q9Y3D5)
29. MRPS23 (Small ribosomal subunit protein mS23, UniProt Q9Y3D9)
30. MRPS18B (Small ribosomal subunit protein mS40, UniProt Q9Y676)
31. RNA URS000044DFF6_9606

Disease: Ototoxicity [EFO:0006951]: damage to the ear, specifically the cochlea or auditory nerve as a result of some toxic stimulus, eg from a drug. Ototoxicity can result in hearing loss.; Cancer [MONDO:0004992]: A tumor composed of atypical neoplastic, often pleomorphic cells that invade other tissues. Malignant neoplasms often metastasize to distant anatomic sites and may recur after excision. The most common malignant neoplasms are carcinomas (adenocarcinomas or squamous cell carcinomas), Hodgkin and non-Hodgkin lymphomas, leukemias, melanomas, and sarcomas.; Cardiomyopathy [EFO:0000318]: A disease of the heart muscle or myocardium proper. Cardiomyopathies may be classified as either primary or secondary, on the basis of etiology, or on the pathophysiology of the lesion: hypertrophic, dilated, or restrictive.
hu.MAP: huMAP3_00829.1, huMAP3_03554.1
Evidence: biological system reconstruction evidence based on inference from background scientific knowledge used in manual assertion (ECO:0005547)
References: PMID 25838379, PMID 26789594, PMID 27023846